MNXR207272: reaction in the MetaNetX namespace

Reaction: hydrogencarbonate (MNXM1094693) [side 1] + S-Glutathionyl-Ethacrynic-Acid (MNXM1372797) [side 1] + 5-trans-PGA2 (MNXM38302) [side 2] = hydrogencarbonate (MNXM1094693) [side 2] + S-Glutathionyl-Ethacrynic-Acid (MNXM1372797) [side 2] + 5-trans-PGA2 (MNXM38302) [side 1]
Mass and charge balanced. Transport between compartments.
Compounds:
- hydrogencarbonate (MNXM1094693; chebi:17544), CHO3, charge -1, SMILES [H]OC(=O)[O-]
- S-Glutathionyl-Ethacrynic-Acid (MNXM1372797; vmhM:HC02201), C23H25Cl2N3O9S, charge -1, SMILES C=C(CC)C(=O)C1=C(Cl)C(Cl)=C(OCC(=O)SC[C@H](N=C([O-])CCC(N)C([O])=O)C(O)=NCC(=O)O)C=C1
- 5-trans-PGA2 (MNXM38302; chebi:184988), C20H30O4, charge 0, SMILES CCCCC[C@H](O)/C=C/[C@H]1C=CC(=O)[C@@H]1C/C=C/CCCC(=O)O

The same reaction in each source database:
- VMH r2262: Bicarbonate [cytosol] + S-Glutathionyl-Ethacrynic-Acid [cytosol] + prostaglandin-a2 [extracellular] => Bicarbonate [extracellular] + S-Glutathionyl-Ethacrynic-Acid [extracellular] + prostaglandin-a2 [cytosol]
